Organism: Homo sapiens

Receptors in cell-cell communication lists:
ERBB4 (Receptor tyrosine-protein kinase erbB-4): listed by Baccin 2019 (via LIANA), CellCall (via LIANA), CellTalkDB, Cellinker (via LIANA), ConnectomeDB2025, EMBRACE (via LIANA), ICELLNET v2, LIANA consensus, LRdb, NicheNet v2, OmniPath ligrecextra, Ramilowski 2015, connectomeDB2020, iTALK; Growth factor: EGFR family; secreted ligand; literature supported; PMID 10942781
EGFR (Epidermal growth factor receptor): listed by Baccin 2019 (via LIANA), CellTalkDB, Cellinker (via LIANA), ConnectomeDB2025, EMBRACE (via LIANA), ICELLNET v2, LIANA consensus, LRdb, NicheNet v2, OmniPath ligrecextra, Ramilowski 2015, connectomeDB2020, iTALK; Growth factor: EGFR family; secreted ligand; literature supported; inhibition; PMID 9988678, 12105207, 12105206, 23350913
MET (Hepatocyte growth factor receptor): listed by Baccin 2019 (via LIANA), CellCall (via LIANA), CellTalkDB, ConnectomeDB2025, EMBRACE (via LIANA), ICELLNET v2, LIANA consensus, LRdb, NicheNet v2, OmniPath ligrecextra, Ramilowski 2015, connectomeDB2020, iTALK; Growth factor; secreted ligand; literature supported; PMID 19433454, 10942781
TLR2 (Toll-like receptor 2): listed by Cellinker (via LIANA), ConnectomeDB2025, ICELLNET v2, LIANA consensus, NicheNet v2, connectomeDB2020; Innate immune: TLR; secreted ligand; PMID 22087031
TLR4 (Toll-like receptor 4): listed by Cellinker (via LIANA), ConnectomeDB2025, ICELLNET v2, LIANA consensus, NicheNet v2, connectomeDB2020; Innate immune: TLR; secreted ligand; PMID 22087031
KDR (Vascular endothelial growth factor receptor 2): listed by Cellinker (via LIANA), ConnectomeDB2025, ICELLNET v2, NicheNet v2; Growth factor: VEGF family; inferred from the human pair; PMID 21659473
IGF1R (Insulin-like growth factor 1 receptor): listed by Cellinker (via LIANA), NicheNet v2
LRP1 (Prolow-density lipoprotein receptor-related protein 1): listed by Cellinker (via LIANA), NicheNet v2
TGFB1 (Transforming growth factor beta-1 proprotein): listed by OmniPath ligrecextra; PMID 8093006, 7798269, 7638106, 9675033, 16189514
TGFB2 (Transforming growth factor beta-2 proprotein): listed by OmniPath ligrecextra; inhibition
TGFB3 (Transforming growth factor beta-3 proprotein): listed by OmniPath ligrecextra; inhibition

Ligand: DCN
Protein name: Decorin